Reaction: H(+) (MNXM1) + CoA (MNXM727276) + (6Z,9Z,12Z,15Z)-3-oxo-2-[(2Z,5Z,8Z,11Z)-tetradeca-2,5,8,11-tetraen-1-yl]octadeca-6,9,12,15-tetraenoate (MNXM97561) = hentriaconta-3,6,9,12,19,22,25,28-octaene-16-one-15-oyl-CoA (MNXM97328) + H2O (WATER)
Mass and charge balanced.
Compounds:
- H(+) (MNXM1; mnx:PROTON), H, charge 1, SMILES [H+]
- CoA (MNXM727276; chebi:57287), C21H32N7O16P3S, charge -4, SMILES CC(C)(COP(=O)([O-])OP(=O)([O-])OC[C@H]1O[C@@H](N2C=NC3=C2N=CN=C3N)[C@H](O)[C@@H]1OP(=O)([O-])[O-])[C@@H](O)C(=O)NCCC(=O)NCCS
- (6Z,9Z,12Z,15Z)-3-oxo-2-[(2Z,5Z,8Z,11Z)-tetradeca-2,5,8,11-tetraen-1-yl]octadeca-6,9,12,15-tetraenoate (MNXM97561; metacycM:CPD-14241), C32H45O3, charge -1, SMILES CC/C=C\C/C=C\C/C=C\C/C=C\CCC(=O)[C@@H](C/C=C\C/C=C\C/C=C\C/C=C\CC)C(=O)[O-]
- hentriaconta-3,6,9,12,19,22,25,28-octaene-16-one-15-oyl-CoA (MNXM97328; seedM:cpd24240), C53H76N7O18P3S, charge -4, SMILES CC/C=C\C/C=C\C/C=C\C/C=C\CCC(=O)C(C/C=C\C/C=C\C/C=C\C/C=C\CC)C(=O)SCCNC(=O)CCNC(=O)[C@H](O)C(C)(C)COP(=O)([O-])OP(=O)([O-])OC[C@H]1O[C@@H](N2C=NC3=C(N)N=CN=C32)[C@H](O)[C@@H]1OP(=O)([O-])[O-]
- H2O (WATER; mnx:WATER), H2O, charge 0, SMILES [H]O[H]

The same reaction in each source database:
- ModelSEED: H2O + hentriaconta-3,6,9,12,19,22,25,28-octaene-16-one-15-oyl-CoA = CoA + H+ + hentriaconta-3,6,9,12,19,22,25,28-octaene-16-one-15-oate

Names: hentriaconta-3,6,9,12,19,22,25,28-octaene-16-one-15-oyl-coA hydrolase; RXN-13249.c
EC numbers: 3.1.2.-
Source identifiers: ModelSEED rxn23507
MetaNetX MNXR176637
